Complex: RAB11A-RAB11FIP1-SLAMF1 complex
Species: Homo sapiens
Database: CORUM
Description: SLAMF1 functions as regulator of TLR4-mediated signaling from phagosomes. By interacting with the TRAM adapter RAB11a and class I FIPs (FIP1, FIP2, FIP5) TRAM is recruited to the TLR4-TRAM-TRIF complex (CORUM-ID:1714)
Synonyms: SLAMF1-RAB11A-RAB11FIP1 complex; SLAMF1-RAB11a-FIP1 complex
Functions: pattern recognition receptor signaling pathway; vesicle-mediated transport; positive regulation of type I interferon production; positive regulation of interferon-beta production; regulation of MyD88-independent toll-like receptor signaling pathway; regulation of toll-like receptor 4 signaling pathway; defense response to bacterium; innate immune response; regulation of vesicle-mediated transport; regulation of endocytic recycling
Cell line: HEK293 cells
Purification: anti tag coimmunoprecipitation
Reference: PMID 29440514

Subunits (3):
- RAB11A (RAB11A, member RAS oncogene family): Ras-related protein Rab-11A
- SLAMF1 (signaling lymphocytic activation molecule family member 1): Signaling lymphocytic activation molecule
- RAB11FIP1 (RAB11 family interacting protein 1): Rab11 family-interacting protein 1
